monophosphoryl lipid A
Homo sapiens, Comparative Toxicogenomics Database, MeSH C048436

Monophosphoryl lipid A results in increased secretion of protein:
- IFNG, IL17A, IL22, IL6, TNF (PMID 32679256)

Monophosphoryl lipid A results in increased expression of protein:
- ICAM1, SELE, VCAM1 (PMID 32679256)

Monophosphoryl lipid A results in increased expression of mRNA:
- NOTCH1 (PMID 32679256)

Monophosphoryl lipid A affects the localization of protein:
- RELA (PMID 32679256)

Interactions in context:
- monophosphoryl lipid A inhibits the reaction [USP18 protein inhibits the reaction [Lipopolysaccharides results in decreased activity of CAT protein]] (PMID 33930521)
- monophosphoryl lipid A promotes the reaction [saponin QA-21V1 results in increased secretion of IFNG protein] (PMID 32679256)
- monophosphoryl lipid A inhibits the reaction [USP18 protein inhibits the reaction [Lipopolysaccharides results in increased secretion of IL18 protein]] (PMID 33930521)
- monophosphoryl lipid A inhibits the reaction [USP18 protein inhibits the reaction [Lipopolysaccharides results in increased secretion of IL1B protein]] (PMID 33930521)
- monophosphoryl lipid A inhibits the reaction [saponin QA-21V1 results in increased secretion of IL2 protein] (PMID 32679256)
- monophosphoryl lipid A inhibits the reaction [saponin QA-21V1 results in increased secretion of IL4 protein] (PMID 32679256)
- monophosphoryl lipid A inhibits the reaction [USP18 protein inhibits the reaction [Lipopolysaccharides results in increased secretion of IL6 protein]] (PMID 33930521)
- monophosphoryl lipid A inhibits the reaction [USP18 protein inhibits the reaction [Lipopolysaccharides results in increased phosphorylation of NFKBIA protein]] (PMID 33930521)
- L 685458 inhibits the reaction [monophosphoryl lipid A promotes the reaction [saponin QA-21V1 results in increased expression of NOTCH1 mRNA]] (PMID 32679256)
- L 685458 inhibits the reaction [saponin QA-21V1 promotes the reaction [monophosphoryl lipid A results in increased expression of NOTCH1 mRNA]] (PMID 32679256)
- monophosphoryl lipid A promotes the reaction [saponin QA-21V1 results in increased expression of NOTCH1 mRNA] (PMID 32679256)
- saponin QA-21V1 promotes the reaction [monophosphoryl lipid A results in increased expression of NOTCH1 mRNA] (PMID 32679256)
- monophosphoryl lipid A inhibits the reaction [USP18 protein inhibits the reaction [Lipopolysaccharides results in increased phosphorylation of RELA protein]] (PMID 33930521)
- monophosphoryl lipid A inhibits the reaction [USP18 protein inhibits the reaction [Lipopolysaccharides results in increased expression of TLR4 protein]] (PMID 33930521)
- monophosphoryl lipid A inhibits the reaction [saponin QA-21V1 results in increased secretion of TNF protein] (PMID 32679256)
- monophosphoryl lipid A inhibits the reaction [USP18 protein inhibits the reaction [Lipopolysaccharides results in increased secretion of TNF protein]] (PMID 33930521)

Effects on cell and tissue processes:
- monophosphoryl lipid A promotes the reaction [saponin QA-21V1 results in decreased cellular metabolic process], in Leukocytes (PMID 32679256)
- monophosphoryl lipid A results in decreased cellular metabolic process, in Human Umbilical Vein Endothelial Cells (PMID 32679256)
- monophosphoryl lipid A promotes the reaction [saponin QA-21V1 results in increased leukocyte adhesion to vascular endothelial cell], in Human Umbilical Vein Endothelial Cells (PMID 32679256)
- monophosphoryl lipid A results in increased leukocyte adhesion to vascular endothelial cell, in Human Umbilical Vein Endothelial Cells (PMID 32679256)
- monophosphoryl lipid A inhibits the reaction [USP18 protein inhibits the reaction [Lipopolysaccharides results in increased lipid oxidation]], in Lung, Microvessels, Endothelial Cells, Cells, Cultured (PMID 33930521)
- monophosphoryl lipid A inhibits the reaction [USP18 protein inhibits the reaction [[Lipopolysaccharides results in increased lipid oxidation] which results in increased abundance of Malondialdehyde]], in Lung, Microvessels, Endothelial Cells, Cells, Cultured (PMID 33930521)
- monophosphoryl lipid A inhibits the reaction [USP18 protein inhibits the reaction [Lipopolysaccharides results in increased negative regulation of superoxide dismutase activity]], in Lung, Microvessels, Endothelial Cells, Cells, Cultured (PMID 33930521)
- monophosphoryl lipid A inhibits the reaction [USP18 protein inhibits the reaction [Lipopolysaccharides results in increased positive regulation of nitric oxide biosynthetic process]], in Lung, Microvessels, Endothelial Cells, Cells, Cultured (PMID 33930521)
